# tlpA-mcpA

Organism: Bacillus subtilis 168
Source: DBTBS 4.1

Genes
Genes Synonyms Direction Genome position Function COG ID
tlpA
- 3208280..3210268 COG0840NT
mcpA
- 3206169..3208154 COG0840NT

Operon evidence: Genome analysis
Reference: Hanlon DW & Ordal GW (1994)
Comments: internal promoter suspected (but not shown experimentally) in front of mcpA

Promoters

Binding factor Regulation Location Absolute position Binding seq.(cis-element) Experimental evidence
SigD Promoter ND 3210289..3210337 TTTCAATGTAATTTAAAGGAAGATCCGCCGATATAATTTGTAAATTATT Hanlon DW & Ordal GW (1994): HM
SigD Promoter ND 3208170..3208221 TTTTGCTGTATATATTTACCCATTTCCAGCCGATATGAAGGGTAGCATAAAA Hanlon DW & Ordal GW (1994): HM

Terminator

Terminator sequence Absolute position Position from stop codon Free energy [kcal/mol] Downstream of
CTTAACACCCAAGCTTGTTGCGCTTGGGTGTTTTTTTTAGTTTTT
     >>>>>>>>>       <<<<<<<<<
3206134..3206158
11..35
-17.6
mcpA
